Pathway: phospholipid metabolism
Organism: Lactobacillus gasseri (strain ATCC 33323 / DSM 20243 / BCRC 14619 / CIP 102991 / JCM 1131 / KCTC 3163 / NCIMB 11718 / NCTC 13722 / AM63)

Class: Lipid metabolism

Member: Phosphate acyltransferase, gene plsX (LGAS_0772), UniProt Q044F9, EC 2.3.1.274
  a fatty acyl-[ACP] + phosphate = an acyl phosphate + holo-[ACP] [RHEA:42292]
  Location: Cytoplasm
  Function: Catalyzes the reversible formation of acyl-phosphate (acyl-PO(4)) from acyl-[acyl-carrier-protein] (acyl-ACP). This enzyme utilizes acyl-ACP as fatty acyl donor, but not acyl-CoA.
  Evidence for the pathway: by sequence model
